SPINK2 (Homo sapiens): relations recorded in Comparative Toxicogenomics Database
This database curates links between chemicals and genes. Its gene-to-gene pairs are inferred by rule, often only because both genes are linked to the same chemical, so the cited papers may not show a direct effect.

SPINK2 has its expression controlled by NOG [PMID 27188386].
SPINK2 is affected by Arsenic Trioxide [PMID 27829220]; aldehyde [PMID 25014914]; all-trans-retinoic acid [PMID 15498508]; belinostat [PMID 26272509]; benzo[a]pyrene [PMID 27901495]; butanal [PMID 26079696]; carbamazepine [PMID 25979313]; decabromodiphenyl ether [PMID 24834073]; dimethyl sulfoxide [PMID 24834073]; diuron [PMID 35967413]; dorsomorphin [PMID 27188386]; entinostat [PMID 26272509, 27188386]; methylmercury chloride [PMID 28001369]; panobinostat [PMID 26272509, 27188386]; pentanal [PMID 26079696]; phenylmercury acetate [PMID 26272509, 27188386]; propanal [PMID 26079696]; tamibarotene [PMID 15498508]; trichostatin A [PMID 24935251, 26272509]; valproic acid [PMID 19101580, 23179753, 24383497, 24935251, 25192806, 25979313 and 3 more].